Possible Homo sapiens genes, matched automatically to the figure's text: PRKAA1, PRKAA2, PRKAB1, PRKAB2, PRKAG1, PRKAG2, PRKAG3, MTOR, NR1H4

Caption: Under normal conditions, lipophagy is regulated by the nutrient status of the cell. Nutrient abundance inhibits lipophagy, since cells have no need for free fatty acids (FFAs) as an energy source. During periods of nutrient deprivation, on the other hand, lipophagy is activated to allow cells to tap into their fat reserves. The dashed line denotes reduced pathway functionality due to upstream inhibition.
Paper: Emerging Roles of Lipophagy in Health and Disease. Konstantinos Kounakis, et al. Front Cell Dev Biol. 2019;7:185. PMC6746960, F1
Pathway figure: Under normal conditions, lipophagy is regulated by the nutrient status of the cell
